Pathway figure: BOLERO-2 trial: the addition of everolimus to exemestane in the treatment of postmenopausal hormone receptor-positive advanced breast cancer
Paper: The BOLERO-2 trial: the addition of everolimus to exemestane in the treatment of postmenopausal hormone receptor-positive advanced breast cancer. Julia A Beaver, et al. Future Oncol. ;8(6):651-657. PMC3466807, Figure 1
Candidate Homo sapiens genes, from OCR of the figure and alias matching: MTOR, PTEN, TSC1, TSC2, RHEB

Caption: mTORC: mTOR complex.
